# LLGL2
Organism: Homo sapiens
Identifier: Q6P1M3
Protein name: LLGL scribble cell polarity complex component 2

Regulation collected from pathway and interaction resources:
PRKCI (Protein kinase C iota type) activates LLGL2 [HINT, InnateDB, KEGG, SIGNOR, iPTMnet; PMID 14676191, 26496610, 33961781, 35271311, 12725730]
ZEB1 (Zinc finger E-box-binding homeobox 1) represses transcription of LLGL2 [ARACNe-GTEx, ENCODE-proximal, NTNU.Curated, ReMap, DoRothEA confidence C; PMID 18199550]
Phosphorylation at Ser653 by PRKCI [PhosphoSite, SIGNOR; PMID 12725730]
Binding partners, no direction known: PARD6B [HINT, InnateDB; PMID 14676191, 26496610, 33961781, 12725730]

Intercellular roles and location: intracellular